Curated chemical-gene interactions, Comparative Toxicogenomics Database
Organism: organism not stated

The compound results in decreased activity of protein:
- SRD5A1 (PMID 12736327)
- SRD5A2 (PMID 19169095)

Interactions in context:
- [the compound co-treated with prochloraz co-treated with vinclozolin co-treated with mono-(2-ethylhexyl)phthalate] inhibits the reaction [Metribolone results in increased activity of AR protein] (PMID 20132345)
- the compound inhibits the reaction [Metribolone results in increased activity of AR protein] (PMID 20132345)
- [the compound results in decreased activity of SRD5A2 protein] which results in decreased chemical synthesis of Dihydrotestosterone (PMID 20564326)

Effects on cell and tissue processes:
- the compound results in increased negative regulation of androgen receptor signaling pathway (PMID 19689407)
- the compound results in decreased sterol 5-alpha reductase activity (PMID 28757136)

Compound: Finasteride (MeSH D018120)
